Possible Homo sapiens genes, matched automatically to the figure's text: CA1, ATM, ATR, BID, MYC, CASP9, MDM2, PERP, AIFM2, PTEN, TSC2

Caption: Map of PI3K/AKT/mTOR signaling pathway regulated by the LEP gene drawn through the KEGG database.
Paper: Autocrined leptin promotes proliferation of non-small cell lung cancer (NSCLC) via PI3K/AKT and p53 pathways. Jin Wang, et al. Ann Transl Med. 2021 Apr;9(7):568. PMC8105803, F6
Pathway figure: Map of PI3K/AKT/mTOR signaling pathway regulated by the LEP gene drawn through the KEGG database
